Relations of Homo sapiens MRPS34 in Comparative Toxicogenomics Database, through Pathway Commons
This database curates links between chemicals and genes. Its gene-to-gene pairs are inferred by rule, often only because both genes are linked to the same chemical, so the cited papers may not show a direct effect.

MRPS34 is affected by all-trans-retinoic acid [PMID 33167477]; copper(II) sulfate [PMID 19549813]; cyclosporin A [PMID 25562108]; diazinon [PMID 22964155]; disodium selenite [PMID 18175754]; doxorubicin [PMID 29803840]; ethyl methanesulfonate [PMID 23649840]; formaldehyde [PMID 23649840]; ivermectin [PMID 32959892]; lipopolysaccharide [PMID 31059760]; methyl methanesulfonate [PMID 23649840]; paracetamol [PMID 22230336, 25704631, 31059760]; ribonucleotide; sodium arsenite [PMID 33939924, 34032870]; valproic acid [PMID 23179753, 25979313, 29154799, 29501571].
MRPS34 is in a complex with CAPRIN1.